Pld3, phospholipase D family, member 3 (Rattus norvegicus)

Lipid-related gene in the LIPID MAPS Proteome Database (LMP013443). Gene ID 361527. UniProt Q5FVH2.

Alternate names: phospholipase D3; PLD 3; choline phosphatase 3; phosphatidylcholine-hydrolyzing phospholipase D3;
Map Location: 1q21
EC Number: 3.1.4.4
Catalytic Activity: A phosphatidylcholine + H(2)O = choline + a phosphatidate.
Function: Probably involved in APP processing
Ptm: Glycosylated
Similarity: Belongs to the phospholipase D family
Similarity: Contains 2 PLD phosphodiesterase domains
Subcellular Location: Endoplasmic reticulum membrane {ECO:0000250}; Single-pass type II membrane protein .
Subunit: Interacts with APP
KEGG pathways: Ether lipid metabolism; Glycerophospholipid metabolism; Metabolic pathways
Reactome pathways: Glycerophospholipid biosynthesis; Metabolism; Metabolism of lipids and lipoproteins; Phospholipid metabolism; Synthesis of PG
GO function: N-acylphosphatidylethanolamine-specific phospholipase D activity (IEA); phospholipase D activity (IEA)
GO process: lipid catabolic process (IEA)
GO component: endoplasmic reticulum (IEA); extracellular vesicular exosome (IEA); integral component of membrane (IEA)
Domains: Phospholipase D/Transphosphatidylase